Pathway figure: Adenylosuccinate lyase (ADSL) in de novo purine synthesis (DNPS) and the purine nucleotide cycle
Paper: Pathway-specific effects of ADSL deficiency on neurodevelopment. Ilaria Dutto, et al. eLife. 2022;11:e70518. PMC8871376, SF1_1
Possible Homo sapiens genes, matched automatically to the figure's text: GART, PAICS, PPAT, PFAS, ADK, ADSL, ADA, PNP, GMPR, GMPS, ATIC

Caption: Schematic of the DNPS pathway, purine nucleotide cycle, purine salvage pathway, and tetrahydrofolate cycle. Enzymes are indicated in purple and metabolites in blue. ADSL is shown in orange and the small-molecule inhibitors used in red. Circles in the corresponding colors indicate the reactions affected by ADSL or inhibitors, respectively. Metabolites that accumulate following ADSL depletion are shown in green.
